Possible Homo sapiens genes, matched automatically to the figure's text: EGF, GAB1, GRB2, EGFR, INS, IRS1, IRS2, PAK1, GRB10, PTEN, PDK1, TSC2, TSC1, RHEB, INSR
Possible Mus musculus genes, matched automatically to the figure's text: Egf, Gab1, Grb2, Egfr, ras, Irs1, Irs2, Pak1, Grb10, Pten, Pdk1, Tsc2, Tsc1, Rheb, Insr

Caption: Signaling through PI3K/mTOR and Ras/Raf/MEK/ERK pathways is controlled by negative feedback loops. Feedback loops emanate from distal elements of the same pathway (intrinsic negative loops) or from other pathways (extrinsic loops) and restrain the activity of upstream signaling nodes thereby fine-tuning the output of the signaling network. These potent negative feedback loops are indicated by the red lines and identified with numbers. Stimulatory connections are in green. See text for detailed description.
Paper: Suppression of feedback loops mediated by PI3K/mTOR induces multiple over-activation of compensatory pathways: an unintended consequence leading to drug resistance. Enrique Rozengurt, et al. Mol Cancer Ther. ;13(11):2477-2488. PMC4222988, F1
Pathway figure: Signaling through PI3K/mTOR and Ras/Raf/MEK/ERK pathways is controlled by negative feedback loops
